Caption: The central metabolic pathway leading to ethanol and PHB in E. coli. The ethanol-producing strain harbored engineered metabolic pathways (red) and impaired reaction routes (dotted lines). This strain was further reprogrammed by manipulating metabolic pathways, as indicated in blue. The metabolic pathway involves genes of interest as follows: adhII (Z. mobilis), alcohol dehydrogenase; frdA, fumarate reductase; glf (Z. mobilis), glucose facilitator; ldhA, lactate dehydrogenase; pdc (Z. mobilis), pyruvate decarboxylase; pgl, lactonase; phaA, β-ketothiolase; phaB, acetoacetyl-CoA reductase; phaC, PHB synthase; poxB, pyruvate oxidase; pta, phosphate acetyltransferase; rpe, ribulose-5-phosphate 3-epimerase; rpiA, ribose-5-phosphate isomerase A; talB, transaldolase B; tktA, transketolase A; xylA, xylose isomerase; xylB; xylulokinase; zwf, glucose 6-phosphate dehydrogenase. Abbreviations: ACE, acetate; EtOH, ethanol; F6P, fructose 6-phosphate; Glc, glucose; G6P, glucose 6-phosphate; LAC, lactate; OAA, oxaloacetate; PGA, 3-phosphoglyceraldehyde; PYR, pyruvate; Ru5P, ribulose 5-phosphate; R5P, ribose 5-phosphate; SUC, succinate; Xyl, xylose; X5P, xylulose 5-phosphate
Paper: Engineering of Escherichia coli for Co-Production of Lignocellulosic Ethanol and Poly(3-hydroxybutyrate). Nguyen Luan Luu, et al. Microorganisms. 2026 Mar;14(3). PMC13029218, F1
Pathway figure: Central metabolic pathway leading to ethanol and PHB in E
